Possible Homo sapiens genes, matched automatically to the figure's text: IDE, BACE1, APP, GSK3B

Caption: The underlying link between Alzheimer’s disease and type 2 diabetes mellitus.Notes: Insulin resistance reduces the degradation of Aβ by IDE, and makes the combination of insulin and insulin receptor impaired. Under normal conditions, the insulin signaling pathway can inhibit Aβ production and tau protein phosphorylation through inhibiting the translation of β-site amyloidogenic cleavage of BACE1 and its substrate APP, and inhibiting phosphorylation of GSK-3β. In addition, the insulin signaling pathway prevents abnormal intracellular accumulation of Aβ by accelerating its trafficking from the Golgi and trans-Golgi network to the plasma membrane and increasing its extracellular secretion. However, insulin resistance and deficiency make insulin signal conduction abnormal, leading to increased production of Aβ in the brain with Alzheimer’s disease. Increased Aβ monomers gather into oligomers. Aβ oligomers cause abnormal activation of the TNF-α/JNK pathway, resulting in insulin resistance. Further, insulin and IGF-1 deficiency promote Aβ accumulation by decreasing the Aβ-binding carrier proteins. Aβ oligomers can also induce oxidative damage of the mitochondria.Abbreviations: APP, amyloid precursor protein; Aβ, amyloid-β; IDE, insulin-degrading enzyme; BACE1, β-site amyloidogenic cleavage of precursor protein-cleaving enzyme 1; GSK-3β, glycogen synthase kinase-3β; IRs, insulin receptor substrates; TNF-α, tumor necrosis factor alpha; JNK, c-Jun N-terminal kinase; IGF-1, insulin-like growth factor 1.
Paper: Link between type 2 diabetes and Alzheimer’s disease: from epidemiology to mechanism and treatment. Xiaohua Li, et al. Clin Interv Aging. 2015;10:549-560. PMC4360697, F2
Pathway figure: Underlying link between Alzheimer’s disease and type 2 diabetes mellitus.Notes: Insulin resistance reduces the degradation of AB by IDE, and makes the combination of insulin and insulin receptor impaired
